Models for ubiquitin (Ub) chain amputation and trimming in regulating proteasomal degradation

Organism: Plasmodium falciparum 3D7
Source: Malaria Parasite Metabolic Pathways (MPMP)

Category: Biochemistry > Post-translational - Ubiquitin-dependent processes

Roles in the map and the genes that fill them:
- 26S protease regulatory subunit 10B, putative; 26S proteasome AAA-ATPase subunit RPT4, putative (EC 3.6.4.8): PF3D7_1306400
- 26S protease regulatory subunit 6B, putative; 26S proteasome AAA-ATPase subunit RPT3 (EC 3.6.4.8): PF3D7_0413600
- Adrm1: PF3D7_1414000 (26S proteasome regulatory subunit RPN13, putative)
- Proteasome ATPase (EC 3.6.4.8): PF3D7_1008400 (26S protease regulatory subunit 4, putative); PF3D7_1130400 (26S protease regulatory subunit 6A, putative); PF3D7_1248900 (26S protease regulatory subunit 8, putative); PF3D7_1311500 (26S protease regulatory subunit 7, putative; 26S proteasome AAA-ATPase subunit RPT1, putative)
- Rpn10: PF3D7_0807800 (26S proteasome regulatory subunit RPN10, putative)
- Rpn11: PF3D7_1368100 (26S proteasome regulatory subunit RPN11, putative)
- Ubiquitin: PF3D7_0815700 (apicoplast ubiquitin-like protein aubl); PF3D7_0818500 (zinc finger protein, putative); PF3D7_1237800 (ubiquitin-like modifier HUB1, putative); PF3D7_1314800 (ubiquitin-like protein, putative); PF3D7_1365900 (ubiquitin-60S ribosomal protein L40)
- Uch37 (EC 3.4.19.12): PF3D7_1117100 (ubiquitin carboxyl-terminal hydrolase uch54)
- Usp14 (EC 3.4.19.12): PF3D7_0527200 (ubiquitin carboxyl-terminal hydrolase 14)
